Regulon: ArsR regulon
Species: Mycobacterium vanbaalenii PYR-1
Database: RegPrecise 3
Biological process: Arsenic resistance
Effector: Arsenite; Arsenate
Regulator family: ArsR
Regulator locus tag: Mvan_3223
Regulog: ArsR - Mycobacteriaceae
Regulator type: Transcription factor
Regulation mode: repressor
Size: 1 genes in 1 operons
Method: comparative genomics reconstruction; positions are relative to the first gene's start codon

Regulated operons:
Operon PF00903
  Site: TGTTGACATATATCAAAA at -80 (score 5.6)
  PF00903 (Mvan_4826): Glyoxalase/Bleomycin resistance protein/Dioxygenase superfamily
